Organism: Schwanniomyces occidentalis (Yeast) (Debaryomyces occidentalis)

Member: Hexokinase, gene HXK, UniProt P50506, EC 2.7.1.1
  a D-hexose + ATP => a D-hexose 6-phosphate + ADP + H(+) [RHEA:22740]
  D-fructose + ATP => D-fructose 6-phosphate + ADP + H(+) [RHEA:16125]
  D-glucose + ATP = D-glucose 6-phosphate + ADP + H(+) [RHEA:17825]
  Function: Catalyzes the phosphorylation of hexose, such as D-glucose and D-fructose, to hexose 6-phosphate (D-glucose 6-phosphate and D-fructose 6-phosphate, respectively). Mediates the initial step of glycolysis by catalyzing phosphorylation of D-glucose to D-glucose 6-phosphate.
  Evidence for the pathway: by similarity

Pathway: hexose metabolism (carbohydrate metabolism) in Schwanniomyces occidentalis (Yeast) (Debaryomyces occidentalis).
